NSMCE3 (necdin-like 2)
Signalling relations curated in SPIKE. Organism: Homo sapiens.

Member of: SMC5/6 (complex)
Upstream: ATM regulates (effect not stated) NSMCE3 by phosphorylation [Matsuoka 2007, PMID 17525332]